MNXR171470: reaction in the MetaNetX namespace

Reaction: N(6)-methyl-L-lysyl(4)-[histone H3] + A + H2O = L-lysyl(4)-[histone H3] + AH2 + formaldehyde
Not balanced or not checked.

The same reaction in each source database:
- Rhea 60256: N(6)-methyl-L-lysyl(4)-[histone H3] + A + H2O = L-lysyl(4)-[histone H3] + formaldehyde + AH2
